Other reactions (part 24 of 36)

ModelSEED model template for mycobacteria. Each reaction is followed by the functional roles that bring it into a model.

O2 + CPD-14356 <=> H2O + CPD-14357 (rxn23635; gapfilling)
2 NADPH + O2 + 3 H+ + (4S)-2-acetyl-3,4,8,10,11,12-hexahydroxy-1,4-dihydrotetracen-1-one => H2O + 2 NADP + 4-demethylpremithracinone (rxn23638; gapfilling)
Acetoacetate + CPD-14357 <=> CO2 + 1-[4,5,7,10-tetrahydroxy-3-(3-oxobutanoyl)anthracen-2-yl]pentane-1,2,4-trione + Polyketide-ACP-Proteins (rxn23640; gapfilling)
H2O + p-Hydroxybenzaldehyde + NAD-P-OR-NOP <=> 2 H+ + 4-Hydroxybenzoate + NADH-P-OR-NOP (rxn23643; gapfilling)
H2O + Farnesyldiphosphate => PPi + 1-naphthalenol, decahydro-1,4a-dimethyl-7-(1-methylethenyl)-, (1S,4aS,7R,8aS)- (rxn23646; gapfilling)
2 NADP + L-Tyrosine + 2 I- <=> 2 NADPH + L-Diiodotyrosine (rxn23647; gapfilling)
2 S-Adenosyl-L-methionine + Sarcosine <=> 2 S-Adenosyl-homocysteine + 2 H+ + BET (rxn23649; gapfilling)
Farnesyldiphosphate => PPi + (+)-selina-4,11-diene (rxn23653; gapfilling)
delphinidin 3-O-(6''-O-malonyl)-beta-glucoside + 2 UDP-GLUCOSE <=> 2 UDP + 2 H+ + Ternatin C5 (rxn23654; gapfilling)
Dehydrospermidine + Protein-L-lysine <=> 1,3-Propanediamine + N-4-aminobutylidene-enzyme-lysine (rxn23657; gapfilling)
EIF5A-LYSINE + N-4-aminobutylidene-enzyme-lysine <=> N-4-aminobutylidene-eIF5A-lysine + Protein-L-lysine (rxn23658; gapfilling)
NADH + H+ + N-4-aminobutylidene-eIF5A-lysine <=> NAD + CPD-9973 (rxn23659; gapfilling)
O2 + beta-Carotene + Donor-H2 <=> H2O + Acceptor + beta-carotene 15,15' epoxide (rxn23661; gapfilling)
H2O + beta-carotene 15,15' epoxide <=> 15,15'-dihydroxy-beta-carotene (rxn23662; gapfilling)
Acceptor + 15,15'-dihydroxy-beta-carotene <=> 2 Retinal + Donor-H2 (rxn23663; gapfilling)
Glycerol-3-phosphate + Fatty-Acyl-CoA <=> CoA + ACYL-SN-GLYCEROL-3P (rxn23669; gapfilling)
L-Serine + L-1-PHOSPHATIDYL-ETHANOLAMINE <=> Aminoethanol + L-1-PHOSPHATIDYL-SERINE (rxn23676; gapfilling)
L-Serine + 1-Hexadecanoyl-2-(9Z-octadecenoyl)-sn-glycero-3-phosphoethanolamine <=> Aminoethanol + 1-Hexadecanoyl-2-(9Z-octadecenoyl)-sn-glycero-3-phosphoserine (rxn23677; gapfilling)
L-Serine + 1-16:0-2-18:2-phosphatidylethanolamine <=> Aminoethanol + 1-16:0-2-18:2-phosphatidylserine (rxn23678; gapfilling)
L-Serine + 1-16:0-2-18:3-phosphatidylethanolamine <=> Aminoethanol + 1-16:0-2-18:3-phosphatidylserine (rxn23679; gapfilling)
L-Serine + 1-(9Z-hexadecenoyl)-2-(9Z,12Z,15Z-octadecatrienoyl)-sn-glycero-3-phosphoethanolamine <=> Aminoethanol + 1-(9Z-hexadecenoyl)-2-(9Z,12Z,15Z-octadecatrienoyl)-sn-glycero-3-phosphoserine (rxn23680; gapfilling)
L-Serine + 1-18:0-2-18:1-phosphatidylethanolamine <=> Aminoethanol + 1-18:0-2-18:1-phosphatidylserine (rxn23681; gapfilling)
L-Serine + 1-18:0-2-18:2-phosphatidylethanolamine <=> Aminoethanol + 1-18:0-2-18:2-phosphatidylserine (rxn23682; gapfilling)
L-Serine + 1-18:0-2-18:3-phosphatidylethanolamine <=> Aminoethanol + 1-18:0-2-18:3-phosphatidylserine (rxn23683; gapfilling)
L-Serine + 1-(9Z-octadecenoyl)-2-(9Z,12Z-octadecadienoyl)-sn-glycero-3-phosphoethanolamine <=> Aminoethanol + 1-(9Z-octadecenoyl)-2-(9Z,12Z-octadecadienoyl)-sn-glycero-3-phosphoserine (rxn23684; gapfilling)
L-Serine + 1,2-(9Z,12Z,15Z-octadecatrienoyl)-sn-glycero-3-phosphoethanolamine <=> Aminoethanol + 1,2-(9Z,12Z,15Z-octadecatrienoyl)-sn-glycero-3-phosphoserine (rxn23685; gapfilling)
L-Serine + 1-20:0-2-18:2-phosphatidylethanolamine <=> Aminoethanol + 1-20:0-2-18:2-phosphatidylserine (rxn23686; gapfilling)
L-Serine + 1-(11Z-eicosenoyl)-2-(9Z,12Z-octadecadienoyl)-sn-glycero-3-phosphoethanolamine <=> Aminoethanol + 1-(11Z-eicosenoyl)-2-(9Z,12Z-octadecadienoyl)-sn-glycero-3-phosphoserine (rxn23687; gapfilling)
L-Serine + 1-20:0-2-18:3-phosphatidylethanolamine <=> Aminoethanol + 1-20:0-2-18:3-phosphatidylserine (rxn23688; gapfilling)
L-Serine + 1-(11Z-eicosenoyl)-2-(9Z,12Z,15Z-octadecatrienoyl)-sn-glycero-3-phosphoethanolamine <=> Aminoethanol + 1-(11Z-eicosenoyl)-2-(9Z,12Z,15Z-octadecadienoyl)-sn-glycero-3-phosphoserine (rxn23689; gapfilling)
L-Serine + 1-(11Z,14Z-eicosadienoyl)-2-(9Z,12Z-octadecadienoyl)-sn-glycero-3-phosphoethanolamine <=> Aminoethanol + 1-(11Z,14Z-eicosadienoyl)-2-(9Z,12Z-octadecatrienoyl)-sn-glycero-3-phosphoserine (rxn23690; gapfilling)
L-Serine + 1-(11Z,14Z-eicosadienoyl)-2-(9Z,12Z,15Z-octadecatrienoyl)-sn-glycero-3-phosphoethanolamine <=> Aminoethanol + 1-(11Z,14Z-eicosadienoyl)-2-(9Z,12Z,15Z-octadecadienoyl)-sn-glycero-3-phosphoserine (rxn23691; gapfilling)
L-Serine + 1-(11Z,14Z,17Z-eicosatrienoyl)-2-(9Z,12Z,15Z-octadecatrienoyl)-sn-glycero-3-phosphoethanolamine <=> Aminoethanol + 1-(11Z,14Z,17Z-eicosatrienoyl)-2-(9Z,12Z,15Z-octadecadienoyl)-sn-glycero-3-phosphoserine (rxn23692; gapfilling)
L-Serine + 1-22:0-2-18:3-phosphatidylethanolamine <=> Aminoethanol + 1-22:0-2-18:3-phosphatidylserine (rxn23694; gapfilling)
L-Serine + 1-24:0-2-18:2-phosphatidylethanolamine <=> Aminoethanol + 1-24:0-2-18:2-phosphatidylserine (rxn23695; gapfilling)
L-Serine + 1-24:0-2-18:3-phosphatidylethanolamine <=> Aminoethanol + 1-24:0-2-18:3-phosphatidylserine (rxn23696; gapfilling)
L-Serine + 1-(15Z-tetracosenoyl)-2-(9Z,12Z-octadecadienoyl)-sn-glycero-3-phosphoethanolamine <=> Aminoethanol + 1-(15Z-tetracosenoyl)-2-(9Z,12Z-octadecadienoyl)-sn-glycero-3-phosphoserine (rxn23697; gapfilling)
L-Serine + 1-(15Z-tetracosenoyl)-2-(9Z,12Z,15Z-octadecatrienoyl)-sn-glycero-3-phosphoethanolamine <=> Aminoethanol + 1-(15Z-tetracosenoyl)-2-(9Z,12Z,15Z-octadecadienoyl)-sn-glycero-3-phosphoserine (rxn23698; gapfilling)
(Z)-3-indoleacetaldoxime => H2O + 3-Indoleacetonitrile (rxn23702; gapfilling)
Acetate + indol <=> 2 H+ + Indoleacetate (rxn23703; gapfilling)
2 NADPH + O2 + L-Cysteine + 3-Indoleacetaldoxime => 2 H2O + 2 NADP + S-(Indolylmethylthiohydroximoyl)-L-cysteine (rxn23704; gapfilling)
Indolylmethylthiohydroximate + UDP-GLUCOSE => UDP + Indolylmethyl-desulfoglucosinolate (rxn23705; gapfilling)
H2O + Lecithin <=> Linolenate + 2-Lysophosphatidylcholines (rxn23708; gapfilling)
H2O + Diacylglycerides <=> CPD-409 + Fatty-Acids (rxn23711; gapfilling)
CPD-409 <=> CPD-504 (rxn23712; gapfilling)
ACYL-SN-GLYCEROL-3P + Fatty-Acyl-CoA <=> CoA + L-PHOSPHATIDATE (rxn23713; gapfilling)
1,2-Diacyl-sn-glycerol + Lecithin <=> 2-Lysophosphatidylcholines + Triacylglycerols (rxn23718; gapfilling)
1-18:1-2-16:0-phosphatidylglycerol <=> 2 H+ + 1-(9Z-octadecenoyl)-2-(3E-hexadecenoyl)-sn-glycero-3-phospho-(1'-sn-glycerol) (rxn23722; gapfilling)
1-(9Z-octadecenoyl)-2-(3E-hexadecenoyl)-sn-glycero-3-phospho-(1'-sn-glycerol) <=> 2 H+ + 1-(9Z,12Z-octadecadienoyl)-2-(3E-hexadecenoyl)-sn-glycero-3-phospho-(1'-sn-glycerol) (rxn23724; gapfilling)
1-(9Z,12Z-octadecadienoyl)-2-(3E-hexadecenoyl)-sn-glycero-3-phospho-(1'-sn-glycerol) <=> 2 H+ + 1-(9Z,12Z,15Z-octadecatrienoyl)-2-(3E-hexadecenoyl)-sn-glycero-3-phospho-(1'-sn-glycerol) (rxn23726; gapfilling)
H+ + 6 Glycolate => 4 H2O + 2 CO2 + Acetate + 2 Succinate (rxn23730; gapfilling)
2 Sucrose <=> beta-D-Glucose + Levan n (rxn23736; gapfilling)
H2O + Starch <=> Large-branched-glucans (rxn23742; gapfilling)
H2O + Large-branched-glucans <=> Long-linear-glucans (rxn23743; gapfilling)
H2O + Long-linear-glucans <=> Short-glucans (rxn23744; gapfilling)
alpha-D-Glucose + Long-linear-glucans <=> 2 Short-glucans (rxn23747; gapfilling)
NAD + beta-L-galactose <=> NADH + H+ + L-Galactono-1,4-lactone (rxn23754; gapfilling)
H2O + Carbonyl sulfide <=> CO2 + H+ + H2S (rxn23755; gapfilling)
ATP + L-Lysine + tRNA-Ile2 <=> PPi + AMP + 2 H+ + Lysidine-tRNA-Ile2 (rxn23756; gapfilling)
H2O + Benzoyl-CoA => CoA + H+ + Benzoate (rxn23759; gapfilling)
NADPH + O2 + H+ + Benzoyl-CoA => H2O + NADP + 2-hydroxybenzoyl-CoA (rxn23762; gapfilling)
H2O + 2-hydroxybenzoyl-CoA => CoA + H+ + SALC (rxn23763; gapfilling)
CELLULOSE <=> Cellodextrins (rxn23764; gapfilling)
S-Adenosyl-L-methionine + 1-4-alpha-D-galacturonosyl <=> S-Adenosyl-homocysteine + Methylesterified-homogalacturonan (rxn23767; gapfilling)
H2O + Methylesterified-homogalacturonan <=> H+ + Methanol + 1-4-alpha-D-galacturonosyl (rxn23769; gapfilling)
NADP + 18-Hydroxyoleate <=> NADPH + H+ + 18-Oxooleate (rxn23772; gapfilling)
H2O + NADP + 18-Oxooleate <=> NADPH + 2 H+ + Octadec-9-ene-1,18-dioic-acid (rxn23773; gapfilling)
H2O + Carbon disulfide <=> H+ + H2S + Carbonyl sulfide (rxn23777; gapfilling)
2 NADPH + O2 + L-Cysteine + 4-Methylthiobutanaldoxime => 2 H2O + 2 NADP + S-(4-methylthiobutylhydroximoyl)-L-cysteine (rxn23782; gapfilling)
4-Methylthiobutylthiohydroximate + UDP-GLUCOSE => UDP + 3-Methylthiopropyl-desulfoglucosinolate (rxn23783; gapfilling)
O2 + Glucoiberin <=> H+ + Sinigrin + methanesulfonate (rxn23785; gapfilling)
Glucoiberin <=> 3-hydroxypropyl-glucosinolate (rxn23786; gapfilling)
Benzoyl-CoA + 3-hydroxypropyl-glucosinolate => CoA + 3-benzoyloxypropyl-glucosinolate (rxn23787; gapfilling)
3,4-Didehydroadipyl-CoA <=> trans-2,3-dehydroadipyl-coA (rxn23788; gapfilling)
H2O + trans-2,3-dehydroadipyl-coA <=> (3S)-3-Hydroxyadipyl-CoA (rxn23789; gapfilling)
O2 + 2,3-Dihydroxy-2'-carboxybiphenyl => H+ + 2-hydroxy-6-(2-carboxyphenyl)-6-oxo-2,4-hexadienoate (rxn23794; gapfilling)
H2O + 2-hydroxy-6-(2-carboxyphenyl)-6-oxo-2,4-hexadienoate => H+ + Oxopent-4-enoate + Phthalate (rxn23795; gapfilling)
Glyceraldehyde3-phosphate => D-Ribulose5-phosphate (rxn23807; gapfilling)
2 H2O + Acetyl-CoA => CoA + Glyoxalate + 5 H+ (rxn23808; gapfilling)
H2O + Methanamine + Oxidized-Amicyanins <=> NH3 + Formaldehyde + 2 H+ + Reduced-Amicyanins (rxn23809; gapfilling)
Methanol + 2 Cytochromes-CL-Ox <=> Formaldehyde + 2 H+ + 2 Cytochromes-CL-Red (rxn23811; gapfilling)
5,10-Methylenetetrahydromethanopterin + NAD-P-OR-NOP <=> 5,10-Methenyltetrahydromethanopterin + NADH-P-OR-NOP (rxn23813; gapfilling)
H2O + 5-Formyl-H4MPT => Formate + H+ + H4MPT (rxn23815; gapfilling)
Indoleacetate + POLYPEPTIDE <=> INDOLE-3-ACETYL-POLYPEPTIDE (rxn23819; gapfilling)
ATP + L-Alanine + Indoleacetate => PPi + AMP + H+ + IAA-Ala (rxn23820; gapfilling)
ATP + L-Leucine + Indoleacetate => PPi + AMP + H+ + IAA-Leu (rxn23821; gapfilling)
ATP + L-Aspartate + Indoleacetate => PPi + AMP + H+ + IAA-Asp (rxn23822; gapfilling)
ATP + L-Glutamate + Indoleacetate => PPi + AMP + H+ + IAA-Glu (rxn23823; gapfilling)
ATP + L-Glutamine + Indoleacetate => PPi + AMP + H+ + IAA-Gln (rxn23824; gapfilling)
H2O + IAA-Ala <=> L-Alanine + Indoleacetate (rxn23826; gapfilling)
H2O + IAA-Leu <=> L-Leucine + Indoleacetate (rxn23828; gapfilling)
Indole-3-acetyl-beta-1-D-glucose <=> 4-O-indol-3-ylacetyl-beta-D-glucose (rxn23833; gapfilling)
Indole-3-acetyl-beta-1-D-glucose <=> 6-O-indol-3-ylacetyl-beta-D-glucose (rxn23834; gapfilling)
H2O + 6-O-indol-3-ylacetyl-beta-D-glucose <=> H+ + beta-D-Glucose + Indoleacetate (rxn23835; gapfilling)
H2O + 4-O-indol-3-ylacetyl-beta-D-glucose <=> H+ + beta-D-Glucose + Indoleacetate (rxn23836; gapfilling)
H2O + Indole-3-acetyl-beta-1-D-glucose <=> H+ + beta-D-Glucose + Indoleacetate (rxn23837; gapfilling)
H2O + Indole-3-acetyl-myo-inositol <=> H+ + L-Inositol + Indoleacetate (rxn23838; gapfilling)
H2O + 5-O-(Indol-3-ylacetyl-myo-inositol) D-galactoside => beta D-Galactose + Indole-3-acetyl-myo-inositol (rxn23839; gapfilling)
H2O + Indoleacetate => 2 H+ + 2-indolinone-3-acetate (rxn23840; gapfilling)
2-indolinone-3-acetate => 7-hydroxy-2-indolinone-3-acetic acid (rxn23841; gapfilling)
7-hydroxy-2-indolinone-3-acetic acid + Glucosylated-Glucose-Acceptors <=> 7-(o-beta-glucopyranosyl)-2-oxindole-3-acetic acid + Non-Glucosylated-Glucose-Acceptors (rxn23842; gapfilling)
IAA-Asp => 2-oxindole-3-acetyl-asp (rxn23843; gapfilling)
H2O + 2-oxindole-3-acetyl-asp <=> L-Aspartate + 2-indolinone-3-acetate (rxn23844; gapfilling)
2-oxindole-3-acetyl-asp => 3-hydroxy-2-indolone-3-acetyl-aspartic acid (rxn23845; gapfilling)
3-hydroxy-2-indolone-3-acetyl-aspartic acid => 3-(O-beta-glucosyl)-2-indolone-3-acetyl-aspartic acid (rxn23846; gapfilling)
2-indolinone-3-acetate => 2-OXINDOLE-3-ACETYL-HEXOSE (rxn23847; gapfilling)
H2O + NAD + Glyceraldehyde3-phosphate <=> NADH + 2 H+ + 3-Phosphoglycerate (rxn23850; gapfilling)
H2O + H+ + Hydrazine => NH3 + Hydroxylamine (rxn23851; gapfilling)
3 H+ + Nitrite + Donor-H2 <=> H2O + Hydroxylamine + Acceptor (rxn23852; gapfilling)
Pyruvate + Hydroxylamine <=> H2O + pyruvic oxime (rxn23853; gapfilling)
O2 + pyruvic oxime => Pyruvate + Nitrite (rxn23854; gapfilling)
NADPH + 3 H+ + 2 Ascorbate radical => NADP + 2 L-Ascorbate (rxn23859; gapfilling)
O2 + 4 L-Ascorbate => 2 H2O + 4 H+ + 4 Ascorbate radical (rxn23860; gapfilling)
H2O + ATP + Malonyl-CoA + Daidzin => CoA + PPi + AMP + H+ + Malonyldaidzin (rxn23864; gapfilling)
H2O + Malonyldaidzin <=> H+ + Malonate + Daidzin (rxn23865; gapfilling)
Geranylgeranyl diphosphate + PROT-CYS <=> PPi + S-GERANYLGERANYL-PROTEIN (rxn23872; gapfilling)
O2 + Indoleacetate => 3-OH-2-oxindole-3-acetate (rxn23879; gapfilling)
2 H+ + 3-OH-2-oxindole-3-acetate <=> Acetate + Dioxindole (rxn23880; gapfilling)
Dioxindole => 2 H+ + Isatin (rxn23881; gapfilling)
H+ + alpha-aminophenyl glyoxylate => H2O + Isatin (rxn23882; gapfilling)
Anthranilate => alpha-aminophenyl glyoxylate (rxn23883; gapfilling)
H+ + 24-Methylenecycloartanol + Demethylated-methyl-acceptors <=> Cycloeucalenol + Methylated-methyl-acceptors (rxn23887; gapfilling)
O2 + CPD66-39 <=> 2R-HYDROPEROXY-FATTY-ACIDS (rxn23889; gapfilling)
H+ + 2R-HYDROPEROXY-FATTY-ACIDS <=> H2O + CO2 + Fatty-Aldehydes (rxn23890; gapfilling)
2R-HYDROPEROXY-FATTY-ACIDS <=> 2R-HYDROXY-FATTY-ACIDS (rxn23891; gapfilling)
H2O + NAD + Fatty-Aldehydes <=> NADH + H+ + Fatty-Acids (rxn23892; gapfilling)
H+ + 24-Methylene lophenol + Demethylated-methyl-acceptors <=> Episterol + Methylated-methyl-acceptors (rxn23893; gapfilling)
H+ + 24-Ethylidene lophenol + Demethylated-methyl-acceptors <=> avenasterol + Methylated-methyl-acceptors (rxn23899; gapfilling)
avenasterol <=> 2 H+ + 5-Dehydroavenasterol (rxn23901; gapfilling)
2 NADPH + 5-Dehydroavenasterol => 2 NADP + delta5-Avenasterol (rxn23902; gapfilling)
24-Methylenecholesterol <=> 24-methyldesmosterol (rxn23906; gapfilling)
4alpha-methyl-cholesta-8-enol => lophenol (rxn23918; gapfilling)
S-Adenosyl-L-methionine + Lathosterol => S-Adenosyl-homocysteine + H+ + lophenol (rxn23919; gapfilling)
Glycogens <=> Maltodextrins (rxn23920; gapfilling)
H2O + Isopentenyl-AMP <=> ribose-5-phosphate + N6-Dimethylallyladenine (rxn23924; gapfilling)
H2O + Isopentenyl adenosine <=> N6-Dimethylallyladenine + RIBOSE (rxn23926; gapfilling)
O2 + 2 H+ + 1,8-Cineol <=> H2O + 6-endo-Hydroxycineole (rxn23932; gapfilling)
Alkanes <=> Long-chain-alcohols (rxn23933; gapfilling)
O2 + Long-chain-alcohols <=> H2O2 + Fatty-Aldehydes (rxn23934; gapfilling)
2 NADPH + O2 + Fatty-Acids <=> H2O + 2 NADP + OMEGA-HYDROXY-FATTY-ACID (rxn23937; gapfilling)
O2 + OMEGA-HYDROXY-FATTY-ACID <=> H2O2 + OMEGA-ALDEHYDE-FATTY-ACID (rxn23938; gapfilling)
H2O + NAD + OMEGA-ALDEHYDE-FATTY-ACID <=> NADH + dicarboxylate (rxn23950; gapfilling)
tRNA-Containing-6Isopentenyladenosine <=> Cis-Prenyl-tRNAs (rxn23958; gapfilling)
2 NADPH + 2 O2 + L-Phenylalanine + 2 H+ => 3 H2O + 2 NADP + CO2 + N-Benzylformamide (rxn23961; gapfilling)
2 NADPH + O2 + L-Cysteine + (Z)-Phenylacetaldehyde oxime => 2 H2O + 2 NADP + S-(Phenylacetothiohydroximoyl)-L-cysteine (rxn23962; gapfilling)
H2O + FAD + N6-Dimethylallyladenine <=> Adenine + FADH2 + 3-Methylbut-2-enal (rxn23963; gapfilling)
H2O + FAD + Isopentenyl adenosine <=> Adenosine + FADH2 + 3-Methylbut-2-enal (rxn23966; gapfilling)
N6-Dimethylallyladenine + UDP-GLUCOSE => UDP + H+ + isopentenyladenine-7-N-glucoside (rxn23986; gapfilling)
UDP-glucose + N6-Dimethylallyladenine <=> UDP + H+ + isopentenyladenine-7-N-glucoside (rxn23987; gapfilling)
N6-Dimethylallyladenine + UDP-GLUCOSE => UDP + H+ + isopentenyladenine-9-N-glucoside (rxn23988; gapfilling)
UDP-glucose + N6-Dimethylallyladenine <=> UDP + H+ + isopentenyladenine-9-N-glucoside (rxn23989; gapfilling)
N-Benzyladenine + UDP-GLUCOSE => UDP + H+ + benzyladenine-7-N-glucoside (rxn23990; gapfilling)
N-Benzyladenine + UDP-GLUCOSE => UDP + H+ + benzyladenine-9-N-glucoside (rxn23992; gapfilling)
Kinetin + UDP-GLUCOSE => UDP + H+ + kinetin-7-N-glucoside (rxn23994; gapfilling)
Kinetin + UDP-GLUCOSE => UDP + H+ + kinetin-9-N-glucoside (rxn23996; gapfilling)
L-Alanine + 2-amino-4-carboxypyrimidine => H2O + CO2 + Lathyrine (rxn24011; gapfilling)
NADPH + O2 + H+ + 1beta-hydroxy-5-epiaristolochene => H2O + NADP + Capsidiol (rxn24014; gapfilling)
NADPH + O2 + H+ + 1-deoxy-capsidiol => H2O + NADP + Capsidiol (rxn24015; gapfilling)
ATP + H+ + Inositol 1,3,4,5,6-pentakisphosphate <=> ADP + DIPHOSPHO-1D-MYO-INOSITOL-TETRAKISPHOSPH (rxn24025; gapfilling)
Uracil => 2-hydroxy-4-carboxypyrimidine (rxn24029; gapfilling)
5-Methyltetrahydrofolate + 2 Oxidized-ferredoxins <=> 2 H+ + 5-10-Methylenetetrahydrofolate + 2 Reduced-ferredoxins (rxn24034; gapfilling)
NADPH + O2 + H+ + Isobutyronitrile => H2O + NADP + Acetone cyanhydrin (rxn24045; gapfilling)
Geranyldiphosphate => PPi + CPD-4893 (rxn24046; gapfilling)
Geranyldiphosphate => PPi + (+)-(1S)-alpha-thujene (rxn24047; gapfilling)
Geranyldiphosphate => PPi + (+)-2-carene (rxn24053; gapfilling)
Geranyldiphosphate => PPi + (Z)-beta-ocimene (rxn24054; gapfilling)
Acetyl-CoA + L-2-Aminoadipate => CoA + H+ + N2-Acetyl-L-aminoadipate (rxn24059; gapfilling)
O2 + L-Tryptophan + 3 H+ => H2O + CO2 + NH3 + Indoleacetaldehyde (rxn24070; gapfilling)
3-Indoleglycolaldehyde => 2 H+ + 3-indoleglyoxal (rxn24071; gapfilling)
O2 + 2 H+ + Indoleacetate => H2O + indole-3-glycolate (rxn24072; gapfilling)
O2 + 2 H+ + Indoleacetaldehyde => H2O + 3-Indoleglycolaldehyde (rxn24073; gapfilling)
NAD + indole-3-glycol <=> NADH + H+ + 3-Indoleglycolaldehyde (rxn24075; gapfilling)
indole-3-glycolate => 2 H+ + indole-3-glyoxylate (rxn24076; gapfilling)
H2O + 3-Indoleglycolaldehyde + Acceptor <=> H+ + Donor-H2 + indole-3-glycolate (rxn24077; gapfilling)
indole-3-glycol => 2 H+ + indole-3-ketol (rxn24078; gapfilling)
NAD + indole-3-ketol <=> NADH + H+ + 3-indoleglyoxal (rxn24079; gapfilling)
H2O + 3-indoleglyoxal + Acceptor <=> H+ + Donor-H2 + indole-3-glyoxylate (rxn24080; gapfilling)
GDP-mannose + ALPHA-D-MANNOSYLCHITOBIO <=> GDP + H+ + CPD-5161 (rxn24081; gapfilling)
GDP-mannose + CPD-5161 <=> GDP + H+ + CPD-5162 (rxn24083; gapfilling)
2 GDP-mannose + CPD-5162 => 2 GDP + 2 H+ + CPD-5164 (rxn24085; gapfilling)
CPD-171 + CPD-5164 => H+ + CPD-5165 + DOLICHOLP (rxn24087; gapfilling)
CPD-171 + CPD-5165 => H+ + CPD-5166 + DOLICHOLP (rxn24089; gapfilling)
CPD-171 + CPD-5166 => H+ + CPD-5167 + DOLICHOLP (rxn24091; gapfilling)
CPD-171 + CPD-5167 => H+ + CPD-5168 + DOLICHOLP (rxn24093; gapfilling)
CPD-166 + CPD-5168 => H+ + CPD-5169 + DOLICHOLP (rxn24095; gapfilling)
CPD-166 + CPD-5169 => H+ + CPD-5170 + DOLICHOLP (rxn24097; gapfilling)
CPD-166 + CPD-5170 => H+ + DOLICHOLP + OLIGOSACCHARIDE-DIPHOSPHODOLICHOL (rxn24099; gapfilling)
NADPH + H+ + UDP-GLUCOSE => H2O + NADP + UDP-L-rhamnose (rxn24102; gapfilling)
H2O + Indoleacetaldehyde + NAD-P-OR-NOP <=> 2 H+ + Indoleacetate + NADH-P-OR-NOP (rxn24106; gapfilling)
L-Serine + H+ => CO2 + Aminoethanol (rxn24108; gapfilling)
S-Adenosyl-L-methionine + Aminoethanol <=> S-Adenosyl-homocysteine + H+ + N-monomethylethanolamine (rxn24111; gapfilling)
S-Adenosyl-L-methionine + N-monomethylethanolamine => S-Adenosyl-homocysteine + H+ + N-dimethylethanolamine (rxn24112; gapfilling)
S-Adenosyl-homocysteine + H+ + Choline => S-Adenosyl-L-methionine + N-dimethylethanolamine (rxn24113; gapfilling)
CDPcholine + 1,2-Diacyl-sn-glycerol <=> CMP + H+ + Lecithin (rxn24114; gapfilling)
NADPH + O2 + H+ + alpha-Carotene => H2O + NADP + Zeinoxanthin (rxn24123; gapfilling)
NADPH + O2 + H+ + Zeinoxanthin => H2O + NADP + Lutein (rxn24124; gapfilling)
H+ + (S)-2-Acetolactate + Acceptor <=> CO2 + DTYL + Donor-H2 (rxn24129; gapfilling)
ABEE + UDP-GLUCOSE => UDP + p-PAPA-Glc (rxn24130; gapfilling)
UDP-glucose + ABEE <=> UDP + p-PAPA-Glc (rxn24131; gapfilling)
NADH + O2 + H+ + DBTO <=> H2O + NAD + DBTO2 (rxn24136; gapfilling)
D-Fructose + NDP-glucoses <=> Sucrose + Nucleoside-Diphosphates (rxn24137; gapfilling)
2 NADH + O2 + H+ + DBTO2 <=> H2O + 2 NAD + 2'-Hydroxybiphenyl-2-sulfinate (rxn24138; gapfilling)
S-Adenosyl-L-methionine + 7-hydroxyisoflavones <=> S-Adenosyl-homocysteine + H+ + 7-methoxyisoflavones (rxn24139; gapfilling)
Betaine aldehyde hydrate => H2O + Betaine aldehyde (rxn24144; gapfilling)
O2 + 3beta-Hydroxy-4beta-methyl-5alpha-cholest-7-ene-4alpha-carbaldehyde + NADH-P-OR-NOP <=> H2O + 3beta-Hydroxy-4beta-methyl-5alpha-cholest-7-ene-4alpha-carboxylate + NAD-P-OR-NOP (rxn24145; gapfilling)
O2 + H+ + 4beta-Hydroxymethyl-4alpha-methyl-5alpha-cholest-7-en-3beta-ol + NADH-P-OR-NOP <=> 2 H2O + 3beta-Hydroxy-4beta-methyl-5alpha-cholest-7-ene-4alpha-carbaldehyde + NAD-P-OR-NOP (rxn24146; gapfilling)
ADP + Phosphate + FORMYL-THF-GLU-N <=> ATP + Formate + THF-GLU-N (rxn24148; gapfilling)
UDP-N-acetylglucosamine + Decaprenol phosphate <=> UMP + GlcNAc-PP-C50 (rxn24150; gapfilling)
H2O + 3-Aminopropanal + NAD-P-OR-NOP <=> 2 H+ + beta-Alanine + NADH-P-OR-NOP (rxn24151; gapfilling)
H2O + NADP + 3-Aminopropanal <=> NADPH + 2 H+ + beta-Alanine (rxn24152; gapfilling)
beta-Alanine + (R)-Pantolactone <=> H+ + PAN (rxn24153; gapfilling)
NADH + O2 + H+ + 3-Methyl-quinolin-2-ol => NAD + 5,6-Dihydroxy-3-methyl-2-oxo-1,2,5,6-tetrahydroquinoline (rxn24155; gapfilling)
1-(3-aminopropyl)-4-aminobutanal <=> H2O + 1-(3-aminopropyl)-pyrrolinium (rxn24158; gapfilling)
1-(3-aminopropyl)-pyrrolinium <=> H+ + 1,5-diazabicyclononane (rxn24159; gapfilling)
O2 + 5,6-Dihydroxy-3-methyl-2-oxo-1,2-dihydroquinoline => H+ + 3-methyl-5-hydroxy-6-(3-carboxy-3-oxopropenyl)-1H-2-pyridon (rxn24160; gapfilling)
2-oxobut-3-enanoate + 2,5,6-trihydroxy-3-methylpyridine => H2O + 3-methyl-5-hydroxy-6-(3-carboxy-3-oxopropenyl)-1H-2-pyridon (rxn24161; gapfilling)
S-Adenosyl-L-methionine + beta-Alanine <=> S-Adenosyl-homocysteine + H+ + N-methyl-beta-alanine (rxn24162; gapfilling)
S-Adenosyl-L-methionine + N-methyl-beta-alanine => S-Adenosyl-homocysteine + H+ + N,N-dimethyl-beta-alanine (rxn24163; gapfilling)
UDP-N-acetylglucosamine + Inositol 3-phosphate <=> UDP + H+ + 1-O-(2-acetamido-2-deoxy-alpha-D-glucopyranosyl)-D-myo-inositol-3-phosphate (rxn24165; gapfilling)
O2 + 2-Oxoglutarate + GA25 => CO2 + Succinate + GA13 (rxn24168; gapfilling)
O2 + 2-Oxoglutarate + GA13 => CO2 + Succinate + GA43 (rxn24169; gapfilling)
O2 + 2-Oxoglutarate + GA25 => CO2 + Succinate + GA46 (rxn24170; gapfilling)
O2 + 2-Oxoglutarate + GA17 => CO2 + Succinate + GA28 (rxn24173; gapfilling)
O2 + 2-Oxoglutarate + GA28 => CO2 + Succinate + (2betaOH)-GA28 (rxn24174; gapfilling)
2-Oxosuccinamate + Donor-H2 <=> 2-hydroxysuccinamate + Acceptor (rxn24176; gapfilling)
H2O + 2-Oxosuccinamate => NH3 + Oxaloacetate (rxn24177; gapfilling)
Formaldehyde + Mycothiol <=> S-(Hydroxymethyl)mycothiol (rxn24178; gapfilling)
GSH + Amino-Acids-20 <=> Cys-Gly + 5-L-GLUTAMYL-L-AMINO-ACID (rxn24179; gapfilling)
H2O + S-Substituted-Glutathione <=> L-Glutamate + CPD-6262 (rxn24182; gapfilling)
H2O + CPD-6262 <=> Glycine + S-Substituted-L-Cysteines (rxn24184; gapfilling)
H2O + 2-Hydroxy-6-oxo-7-methylocta-2,4-dienoate => H+ + Isobutyrate + 2-keto-4-pentenoate (rxn24185; gapfilling)
O2 + H+ + indol + NADH-P-OR-NOP <=> H2O + Indolin-2-one + NAD-P-OR-NOP (rxn24186; gapfilling)
O2 + H+ + Indolin-2-one + NADH-P-OR-NOP <=> H2O + Dioxindole + NAD-P-OR-NOP (rxn24188; gapfilling)
O2 + H+ + Dioxindole + NADH-P-OR-NOP <=> H2O + HBOA + NAD-P-OR-NOP (rxn24190; gapfilling)
O2 + H+ + HBOA + NADH-P-OR-NOP <=> H2O + DIBOA + NAD-P-OR-NOP (rxn24192; gapfilling)
O2 + 2-Oxoglutarate + (2R)-4-hydroxy-3-oxo-3,4-dihydro-2H-1,4-benzoxazin-2-yl beta-D-glucopyranoside => CO2 + Succinate + (2R)-4,7-dihydroxy-3-oxo-3,4-dihydro-2H-1,4-benzoxazin-2-yl beta-D-glucopyranoside (rxn24194; gapfilling)
S-Adenosyl-L-methionine + (2R)-4,7-dihydroxy-3-oxo-3,4-dihydro-2H-1,4-benzoxazin-2-yl beta-D-glucopyranoside <=> S-Adenosyl-homocysteine + H+ + (2R)-4-hydroxy-7-methoxy-3-oxo-3,4-dihydro-2H-1,4-benzoxazin-2-yl beta-D-glucopyranoside (rxn24195; gapfilling)
H2S + Glutathione amide <=> H+ + GASSH (rxn24196; gapfilling)
S-Adenosyl-L-methionine + SALC <=> S-Adenosyl-homocysteine + Methyl salicylate (rxn24199; gapfilling)
Acetyl-CoA + Phenylcarbinol => CoA + benzylacetate (rxn24202; gapfilling)
NADPH + O2 + 1,3-Propanediamine => H2O + NADP + N4-hydroxy-1-aminopropane (rxn24203; gapfilling)
Acetyl-CoA + N4-hydroxy-1-aminopropane <=> CoA + N4-acetyl-N4-hydroxy-1-aminopropane (rxn24204; gapfilling)
Citrate + 2 N4-acetyl-N4-hydroxy-1-aminopropane <=> 2 H2O + rhizobactin 1021 core (rxn24205; gapfilling)
rhizobactin 1021 core + a-lipid-moiety <=> (E)-4-[[3-(acetylhydroxyamino)propyl]-amino]-2-hydroxy-2-[2-[3-[hydroxy(1-oxo-2-decenyl)amino]propyl]amino]-2-oxoethyl]-4-oxobutanoic acid (rxn24206; gapfilling)
2-Oxo-5-aminovalerate => H2O + H+ + 1-Pyrroline-2-carboxylate (rxn24207; gapfilling)
Oxidized-Ferroproteins + Ubiquinols <=> 2 H+ + Reduced-Ferroproteins + Ubiquinones (rxn24208; gapfilling)
O2 + 4 H+ + Reduced-Ferroproteins => 2 H2O + Oxidized-Ferroproteins (rxn24210; gapfilling)
O2 + Reduced-Ferroproteins => H2O + Oxidized-Ferroproteins (rxn24211; gapfilling)
H+ + 4-Oxobutanoate + NADH-P-OR-NOP <=> 4-Hydroxybutanoate + NAD-P-OR-NOP (rxn24214; gapfilling)
3 H+ + Cacodylate <=> H2O + DMAIII (rxn24216; gapfilling)
L-Serine + H+ + 2-amino-4-carboxypyrimidine => H2O + CO2 + Lathyrine (rxn24217; gapfilling)
Arsenate + Purine-Ribonucleosides <=> H+ + Purine-Bases + ribose-1-arsenate (rxn24218; gapfilling)
H+ + Dihydrolipoate + ribose-1-arsenate <=> Arsenite + (R)-Lipoic acid + RIBOSE (rxn24223; gapfilling)
NADPH + 3-phosphoadenylylsulfate => NADP + Adenosine 3-5-bisphosphate + Sulfite (rxn24224; gapfilling)
DIBOA + UDP-GLUCOSE <=> UDP + H+ + (2R)-4-hydroxy-3-oxo-3,4-dihydro-2H-1,4-benzoxazin-2-yl beta-D-glucopyranoside (rxn24225; gapfilling)
DIMBOA + UDP-GLUCOSE <=> UDP + H+ + (2R)-4-hydroxy-7-methoxy-3-oxo-3,4-dihydro-2H-1,4-benzoxazin-2-yl beta-D-glucopyranoside (rxn24227; gapfilling)
UDP-glucose + DIMBOA <=> UDP + H+ + (2R)-4-hydroxy-7-methoxy-3-oxo-3,4-dihydro-2H-1,4-benzoxazin-2-yl beta-D-glucopyranoside (rxn24228; gapfilling)
S-Adenosyl-L-methionine + (2R)-4-hydroxy-7-methoxy-3-oxo-3,4-dihydro-2H-1,4-benzoxazin-2-yl beta-D-glucopyranoside <=> S-Adenosyl-homocysteine + H+ + 2-(2-hydroxy-7-methoxy-1,4-benzoxazin-3-one)-beta-D-glucopyranose (rxn24229; gapfilling)
H2O + (2R)-4-hydroxy-7-methoxy-3-oxo-3,4-dihydro-2H-1,4-benzoxazin-2-yl beta-D-glucopyranoside => beta-D-Glucose + DIMBOA (rxn24244; gapfilling)
2 BCCP-biotin-monomers <=> BCCP-dimers (rxn24246; gapfilling)
ATP + Inositol 1,4,5,6-tetrakisphosphate => ADP + H+ + Inositol 1,2,4,5,6-pentakisphosphate (rxn24252; gapfilling)
ATP + Inositol 1,3,4,6-tetrakisphosphate => ADP + H+ + myo-Inositol 1,2,3,4,6-pentakisphosphate (rxn24254; gapfilling)
ATP + Inositol 3-phosphate => ADP + H+ + Inositol 3,4-bisphosphate (rxn24259; gapfilling)
ATP + Inositol 3,4-bisphosphate => ADP + H+ + 1D-myo-inositol (3,4,6)-trisphosphate (rxn24260; gapfilling)
ATP + 1D-myo-inositol (3,4,6)-trisphosphate => ADP + H+ + Inositol 3,4,5,6-tetrakisphosphate (rxn24261; gapfilling)
H2O + Inositol 1,2,4,5,6-pentakisphosphate <=> Phosphate + 1D-myo-inositol (1,2,5,6) tetrakisphosphate (rxn24267; gapfilling)
H2O + 1D-myo-inositol (1,2,5,6) tetrakisphosphate <=> Phosphate + 1D-myo-inositol (1,2,6) trisphosphate (rxn24268; gapfilling)
H2O + 1D-myo-inositol (1,2,6) trisphosphate <=> Phosphate + 1D-myo-inositol (1,2) biphosphate (rxn24269; gapfilling)
H2O + 1D-myo-inositol (1,2) biphosphate <=> Phosphate + 1D-myo-inositol (2) monophosphate (rxn24270; gapfilling)
H2O + 1D-myo-inositol (1,2,3,6) tetrakisphosphate <=> Phosphate + 1D-myo-inositol (1,2,3) trisphosphate (rxn24272; gapfilling)
H2O + 1D-myo-inositol (1,2,3,6) tetrakisphosphate <=> Phosphate + 1D-myo-inositol (1,2,6) trisphosphate (rxn24273; gapfilling)
H2O + 1D-myo-inositol (1,2,3) trisphosphate <=> Phosphate + 1D-myo-inositol (1,2) biphosphate (rxn24274; gapfilling)
H2O + 1D-myo-inositol (1,2) biphosphate <=> Phosphate + Inositol 1-phosphate (rxn24275; gapfilling)
Phosphate + 3 H+ + Sarcosine <=> H2O + Methanamine + Acetylphosphate (rxn24277; gapfilling)
Oxopent-4-enoate <=> 2-keto-4-pentenoate (rxn24278; gapfilling)
H2O + 1D-myo-inositol (1,2,3,4) tetrakisphosphate <=> Phosphate + 1D-myo-inositol (1,2,3) trisphosphate (rxn24280; gapfilling)
H2O + 1D-myo-inositol (1,2,3,4) tetrakisphosphate <=> Phosphate + 1D-myo-inositol (2,3,4) trisphosphate (rxn24281; gapfilling)
H2O + 1D-myo-inositol (2,3,4) trisphosphate <=> Phosphate + 1D-myo-inositol (2,4) bisphosphate (rxn24282; gapfilling)
H2O + 1D-myo-inositol (2,4) bisphosphate <=> Phosphate + 1D-myo-inositol (2) monophosphate (rxn24283; gapfilling)
Acetyl-CoA + 5 H+ + 6 Malonyl-CoA => H2O + 7 CoA + 7 CO2 + 2-acetonyl-7-hydroxy-5-methylchromone (rxn24284; gapfilling)
Phosphate + UDP-L-ARABINOSE => UDP + H+ + beta-L-Arabinose 1-phosphate (rxn24285; gapfilling)
UTP + H+ + beta-L-Arabinose 1-phosphate <=> PPi + UDP-L-ARABINOSE (rxn24286; gapfilling)
NADPH + Acetyl-CoA + 5 H+ + 4 Malonyl-CoA => H2O + NADP + 5 CoA + 4 CO2 + 6-Hydroxymellein (rxn24287; gapfilling)
2-pyrazoline => 2 H+ + Pyrazole (rxn24293; gapfilling)
pyrazolidine => 2 H+ + 2-pyrazoline (rxn24294; gapfilling)
1,3-Propanediamine => 4 H+ + pyrazolidine (rxn24295; gapfilling)
NADPH + O2 + H+ + 2,4,6-Trihydroxybenzophenone => H2O + NADP + 2,3',4,6-Tetrahydroxybenzophenone (rxn24298; gapfilling)
NADPH + O2 + 2,3',4,6-Tetrahydroxybenzophenone => 2 H2O + NADP + Gentisein (rxn24299; gapfilling)
NADPH + O2 + 2,3',4,6-Tetrahydroxybenzophenone => 2 H2O + NADP + 1,3,5-Trihydroxyxanthone (rxn24300; gapfilling)
NADPH + O2 + Gentisein => H2O + NADP + Norathyriol (rxn24301; gapfilling)
NADPH + O2 + 2 H+ + 1,3,5-Trihydroxyxanthone => H2O + NADP + Demethylbellidifolin (rxn24302; gapfilling)
NADPH + O2 + 1,3,5-Trihydroxyxanthone => H2O + NADP + 1,3,5,6-tetrahydroxyxanthone (rxn24303; gapfilling)
Ornithine + Succinyl-CoA => CoA + H+ + N2-Succinyl-L-ornithine (rxn24306; gapfilling)
2-Oxoglutarate + L-Arginine <=> L-Glutamate + 2-Oxo-5-guanidinopentanoate (rxn24308; gapfilling)
NH3 + Acetylphosphate + Ox-Thioredoxin => Phosphate + Glycine + Red-Thioredoxin (rxn24309; gapfilling)
CO2 + PPi + 3-phytyl-1,4-naphtoquinol => H+ + 1-4-Dihydroxy-2-naphthoate + Phytyl diphosphate (rxn24310; gapfilling)
S-Adenosyl-L-methionine + 3-phytyl-1,4-naphtoquinol => S-Adenosyl-homocysteine + H+ + Phytonadiol (rxn24312; gapfilling)
Pyruvate + L-Histidine <=> L-Alanine + Imidazole pyruvate (rxn24313; gapfilling)
S-Adenosyl-L-methionine + XAN <=> S-Adenosyl-homocysteine + H+ + 3-Methylxanthine (rxn24324; gapfilling)
S-Adenosyl-L-methionine + 3-Methylxanthine <=> S-Adenosyl-homocysteine + H+ + Theobromine (rxn24325; gapfilling)
S-Adenosyl-L-methionine + Demethylated-methyl-acceptors <=> S-Adenosyl-homocysteine + Methylated-methyl-acceptors (rxn24326; gapfilling)
ADPglucose + alpha-D-Glucose 6-phosphate <=> ADP + H+ + Trehalose 6-phosphate (rxn24327; gapfilling)
3 H+ + 3 Malonyl-CoA + 3-phenylpropionyl-CoA => 4 CoA + 4 CO2 + Dihydropinosylvin (rxn24328; gapfilling)
ATP + CoA + Succinylbenzoate <=> ADP + Phosphate + Succinylbenzoyl-CoA (rxn24330; gapfilling)
H+ + 3-Methyl-2-oxobutanoate => CO2 + isobutanal (rxn24344; gapfilling)
NAD + Sorbitol <=> NADH + H+ + D-Fructose (rxn24346; gapfilling)
NAD + Isobutyl alcohol <=> NADH + H+ + isobutanal (rxn24352; gapfilling)
NADPH + H+ + dihydroGG-chl a => NADP + tetrahydroGG-chl a (rxn24360; gapfilling)
GLUCOSYL-GLYCOGENIN + UDP-GLUCOSE <=> UDP + H+ + (1,4-alpha-D-glucosyl)n-glucosyl glucogenin (rxn24364; gapfilling)
O2 + 2-Oxoglutarate + Gibberellin A15 => CO2 + Succinate + Gibberellin A37 (rxn24375; gapfilling)
2-Oxoglutarate + L-beta-Leucine <=> L-Glutamate + beta-Ketoisocaproate (rxn24380; gapfilling)
H2O + beta-Ketoisocaproate => Acetate + H+ + Isobutyrate (rxn24381; gapfilling)
D-3-HYDROXYACYL-COA <=> H2O + TRANS-D2-ENOYL-COA (rxn24390; gapfilling)
NAD + BCAA-dehydrogenase-DH-lipoyl <=> NADH + H+ + BCAA-dehydrogenase-lipoyl (rxn24412; gapfilling)
UDP-L-rhamnose + Prunin <=> UDP + H+ + Narirutin (rxn24413; gapfilling)
NAD + beta-erythro-methylmalate => NADH + CO2 + 2-Oxobutyrate (rxn24419; gapfilling)
Hesperetin + UDP-GLUCOSE <=> UDP + H+ + hesperitin-7-O-beta-D-glucoside (rxn24425; gapfilling)
UDP-L-rhamnose + hesperitin-7-O-beta-D-glucoside <=> UDP + H+ + Ciratin (rxn24427; gapfilling)
UDP-L-rhamnose + hesperitin-7-O-beta-D-glucoside <=> UDP + H+ + Neohesperidin (rxn24428; gapfilling)
3MOP => CO2 + 2-Methylbutyrate (rxn24432; gapfilling)
DMAPP + Genistein => PPi + 3'-prenyl-5,7,4'-trihydroxyisoflavone (rxn24437; gapfilling)
DMAPP + Genistein => PPi + 8-prenyl-5,7,4'-trihydroxyisoflavone (rxn24438; gapfilling)
3 H+ + 3 Malonyl-CoA + Isobutyryl-CoA => 4 CoA + 3 CO2 + Phlorisobutyrophenone (rxn24454; gapfilling)
O2 + H+ + deoxyhumulone => H2O + Humulone (rxn24455; gapfilling)
O2 + H+ + deoxycohumulone => H2O + cohumulone (rxn24456; gapfilling)
DMAPP + 4-prenylphlorisovalerophenone => PPi + deoxyhumulone (rxn24457; gapfilling)
DMAPP + 3-Methyl-1-(2,4,6-trihydroxyphenyl)butan-1-one => PPi + 4-prenylphlorisovalerophenone (rxn24458; gapfilling)
DMAPP + Phlorisobutyrophenone => PPi + 4-prenylphlorisobutyrophenone (rxn24459; gapfilling)
DMAPP + 4-prenylphlorisobutyrophenone => PPi + deoxycohumulone (rxn24460; gapfilling)
2 H+ + 2 Malonyl-CoA + Isovaleryl-CoA => 3 CoA + 2 CO2 + 6-isobutyl-4-hydroxy-2-pyrone (rxn24464; gapfilling)
3 H+ + 3 Malonyl-CoA + Isovaleryl-CoA => 4 CoA + 3 CO2 + 6-(4-methyl-2-oxopentyl)-4-hydroxy-2-pyrone (rxn24465; gapfilling)
Trans-3-enoyl-CoAs <=> TRANS-D2-ENOYL-COA (rxn24471; gapfilling)
D-3-HYDROXYACYL-COA <=> H2O + Cis-2-enoyl-CoAs (rxn24473; gapfilling)